Candidate Homo sapiens genes, from OCR of the figure and alias matching: CTRL, MAL, APP

Caption: Simplified map of the metabolic flux distribution of methanol uptake in K. phaffii (blue columns: control strain; red columns: Δfld1 strain). The list of the metabolic reactions is provided in Supplementary File S1. Results are shown as percentage of the methanol uptake flux with no pulse (0) and after 5 or 8 mM formaldehyde pulse (rows). AOX: alcohol oxidase; DP: dissimilative pathway; AP: assimilative pathway; GNG: gluconeogenesis; GLC: glycolysis (from G3P onwards); PDH: pyruvate dehydrogenase; APP: anaplerotic pathways; G3P: glycerdaldyde-3-phosphate; G6P: glucose- 6-phosphate; Pyr: pyruvate; Ac-CoA: actyl coenzime A; α-KG: α -ketoglutarate; Succ-CoA: succinyl conezyme A; Mal: malate; OA: oxaloacetate.
Paper: Role of Dissimilative Pathway of Komagataella phaffii (Pichia pastoris): Formaldehyde Toxicity and Energy Metabolism. Julio Berrios, et al. Microorganisms. 2022 Jul;10(7):1466. PMC9321669, F5
Pathway figure: Dissimilative Pathway of Komagataella phaffii (Pichia pastoris): Formaldehyde Toxicity and Energy Metabolism
